MNXR149550: perillic acid:CoA ligase (AMP-forming)

Reaction: diphosphate (MNXM11) + AMP (MNXM728294) + perillyl-coenzyme A (MNXM736862) = 4 H(+) (MNXM1) + perillate (MNXM2414) + ATP (MNXM3) + CoA (MNXM727276)
Mass and charge balanced.
EC numbers: 6.2.1.-; 6.2.1.M31

The same reaction in each source database:
- MetaCyc RXN-20141: ATP + perillate + coenzyme A => perillyl-CoA + AMP + diphosphate
- ModelSEED rxn04236 (perillic acid:CoA ligase (AMP-forming)): ATP + CoA + Perillic acid = PPi + AMP + H+ + Perillyl-CoA
- ModelSEED rxn07102 (perillic acid:CoA ligase (AMP-forming); R06368): ATP + CoA + Perillic acid = PPi + AMP + H+ + Perillyl-CoA
